A drug group

## Class
* Neuropsychiatric agent
* DG03085  Selective norepinephrine reuptake inhibitor (NRI)
* Metabolizing enzyme substrate
* DG01644  CYP2D6 substrate

Name of this drug group: Dexamfetamine
KEGG drug group DG00967

## Members
* D03740  Dextroamphetamine (USAN); Dexamfetamine (INN)  <US>
* D02078  Dextroamphetamine sulfate (USP)  <US>

## Comment
* ATC code: N06BA02
